Murein Recycling in Escherichia coli
Subsystem of Zhuang2011 - Ecoli FBA with membrane economics (BioModels MODEL1105030000), a genome-scale metabolic model of Escherichia coli. It holds 38 reactions and 28 genes.

1. D alanine D alanine dipeptidase, EC 3.4.13.22
   D-Alanyl-D-alanine + H2O → 2 D-Alanine  (cytoplasm)
   Genes: ddpX [b1488]

2. murein D D endopeptidase murein3px4p  periplasm
   H2O + two-disacharide-linked-murein-units-tripeptide-crosslinked-tetrapeptide-A2pm-D-ala--middle-of-chain → two-linked-disacharide-tetrapeptide-and-tripeptide-murein-units-uncrosslinked-middle-of-chain  (periplasm)
   Genes: dacB [b3182] or mepA [b2328] or pbpG [b2134]

3. murein lytic transglycosylase murein4p3p  periplasm
   two-linked-disacharide-tetrapeptide-and-tripeptide-murein-units-uncrosslinked-middle-of-chain → N-Acetyl-D-glucosamine-anhydrous-N-Acetylmuramyl-tripeptide + N-Acetyl-D-glucosamine-anhydrous-N-Acetylmuramyl-tetrapeptide  (periplasm)
   Genes: slt [b4392] or mltA [b2813] or mltB [b2701] or emtA [b1193] or mltC [b2963]

4. N Acetyl D glucosamine anhydrous N Acetylmuramyl tripeptide amidase periplasm
   N-Acetyl-D-glucosamine-anhydrous-N-Acetylmuramyl-tripeptide + H2O → L-alanine-D-glutamate-meso-2-6-diaminoheptanedioate + N-Acetyl-D-glucosamine-anhydrous-N-Acetylmuramic-acid  (periplasm)
   Genes: amiB [b4169] or amiA [b2435] or amiC [b2817]

5. tripeptide LalaDgluMdap transport via ABC system periplasm
   L-alanine-D-glutamate-meso-2-6-diaminoheptanedioate [periplasm] + ATP [cytoplasm] + H2O [cytoplasm] → L-alanine-D-glutamate-meso-2-6-diaminoheptanedioate [cytoplasm] + ADP [cytoplasm] + H [cytoplasm] + Phosphate [cytoplasm]
   Genes: mppA [b1329] and oppB [b1244] and oppC [b1245] and oppD [b1246] and oppF [b1247]

6. L alanyl gamma D glutamyl meso diaminopimelate hydrolase
   L-alanine-D-glutamate-meso-2-6-diaminoheptanedioate + H2O → meso-2-6-Diaminoheptanedioate + L-alanine-D-glutamate  (cytoplasm)
   Genes: mpaA [b1326]

7. L alanyl gamma glutamate epimerase, EC 5.1.1.20
   L-alanine-D-glutamate ⇌ L-alanine-L-glutamate  (cytoplasm)
   Genes: ycjG [b1325]

8. L alanyl gamma L glutamate peptidase, EC 3.4.13.18
   L-alanine-L-glutamate + H2O → L-Alanine + L-Glutamate  (cytoplasm)
   Genes: pepD [b0237]

9. UDP N acetylmuramateL alanyl gamma D glutamyl meso diaminopimelate ligase
   L-alanine-D-glutamate-meso-2-6-diaminoheptanedioate + ATP + UDP-N-acetylmuramate → ADP + H + Phosphate + UDP-N-acetylmuramoyl-L-alanyl-D-gamma-glutamyl-meso-2-6-diaminopimelate  (cytoplasm)
   Genes: mpl [b4233]

10. GlcNAc anhMurNAc transport in via proton symport periplasm
   N-Acetyl-D-glucosamine-anhydrous-N-Acetylmuramic-acid [periplasm] + H [periplasm] → N-Acetyl-D-glucosamine-anhydrous-N-Acetylmuramic-acid [cytoplasm] + H [cytoplasm]
   Genes: ampG [b0433]

11. N Acetyl D glucosamine anhydrous N Acetylmuramyl beta 1 4 N acetylglucosaminidase
   N-Acetyl-D-glucosamine-anhydrous-N-Acetylmuramic-acid + H2O → N-Acetyl-D-glucosamine + 1-6-anhydrous-N-Acetylmuramate  (cytoplasm)
   Genes: nagZ [b1107]

12. N acetylglucosamine kinase, EC 2.7.1.59
   N-Acetyl-D-glucosamine + ATP → N-Acetyl-D-glucosamine-6-phosphate + ADP + H  (cytoplasm)
   Genes: nagK [b1119]

13. 1 6 anhydrous N Acetylmuramate kinase
   1-6-anhydrous-N-Acetylmuramate + ATP + H2O → N-acetylmuramate-6-phosphate + ADP + H  (cytoplasm)
   Genes: anmK [b1640]

14. GlcNAc anhMurNAc tripeptide transport in via proton symport periplasm
   N-Acetyl-D-glucosamine-anhydrous-N-Acetylmuramyl-tripeptide [periplasm] + H [periplasm] → N-Acetyl-D-glucosamine-anhydrous-N-Acetylmuramyl-tripeptide [cytoplasm] + H [cytoplasm]
   Genes: ampG [b0433]

15. N Acetyl D glucosamine anhydrous N Acetylmuramyl tripeptide amidase
   N-Acetyl-D-glucosamine-anhydrous-N-Acetylmuramyl-tripeptide + H2O → L-alanine-D-glutamate-meso-2-6-diaminoheptanedioate + N-Acetyl-D-glucosamine-anhydrous-N-Acetylmuramic-acid  (cytoplasm)
   Genes: ampD [b0110]

16. N Acetyl D glucosamine anhydrous N Acetylmuramyl tripeptide beta 1 4 N acetylglucosaminidase
   N-Acetyl-D-glucosamine-anhydrous-N-Acetylmuramyl-tripeptide + H2O → N-Acetyl-D-glucosamine + 1-6-anhydrous-N-Acetylmuramyl-tripeptide  (cytoplasm)
   Genes: nagZ [b1107]

17. anhydrous N Acetylmuramyl tripeptide amidase
   1-6-anhydrous-N-Acetylmuramyl-tripeptide + H2O → L-alanine-D-glutamate-meso-2-6-diaminoheptanedioate + 1-6-anhydrous-N-Acetylmuramate  (cytoplasm)
   Genes: ampD [b0110]

18. N Acetyl D glucosamine anhydrous N Acetylmuramyl tetrapeptide amidase periplasm
   N-Acetyl-D-glucosamine-anhydrous-N-Acetylmuramyl-tetrapeptide + H2O → L-alanine-D-glutamate-meso-2-6-diaminoheptanedioate-D-alanine + N-Acetyl-D-glucosamine-anhydrous-N-Acetylmuramic-acid  (periplasm)
   Genes: amiC [b2817] or amiB [b4169] or amiA [b2435]

19. tetrapeptide L D carboxypeptidase periplasm
   L-alanine-D-glutamate-meso-2-6-diaminoheptanedioate-D-alanine + H2O → L-alanine-D-glutamate-meso-2-6-diaminoheptanedioate + D-Alanine  (periplasm)

20. tetrapeptide LalaDgluMdapDala transport via ABC system periplasm
   L-alanine-D-glutamate-meso-2-6-diaminoheptanedioate-D-alanine [periplasm] + ATP [cytoplasm] + H2O [cytoplasm] → L-alanine-D-glutamate-meso-2-6-diaminoheptanedioate-D-alanine [cytoplasm] + ADP [cytoplasm] + H [cytoplasm] + Phosphate [cytoplasm]
   Genes: oppA [b1243] and oppB [b1244] and oppC [b1245] and oppD [b1246] and oppF [b1247]

21. tetrapeptide L D carboxypeptidase
   L-alanine-D-glutamate-meso-2-6-diaminoheptanedioate-D-alanine + H2O → L-alanine-D-glutamate-meso-2-6-diaminoheptanedioate + D-Alanine  (cytoplasm)
   Genes: ldcA [b1192]

22. UDP N acetylmuramateL alanyl gamma D glutamyl meso diaminopimelate D alanine ligase
   L-alanine-D-glutamate-meso-2-6-diaminoheptanedioate-D-alanine + ATP + UDP-N-acetylmuramate → ADP + H + Phosphate + UDP-N-acetylmuramoyl-L-alanyl-D-gamma-glutamyl-meso-2-6-diaminopimelate-D-alanine  (cytoplasm)
   Genes: mpl [b4233]

23. UDP N acetylmuramoyl L alanyl D gamma glutamyl meso 2 6 diaminopimelate D alanine L D carboxypeptidase
   H2O + UDP-N-acetylmuramoyl-L-alanyl-D-gamma-glutamyl-meso-2-6-diaminopimelate-D-alanine → D-Alanine + UDP-N-acetylmuramoyl-L-alanyl-D-gamma-glutamyl-meso-2-6-diaminopimelate  (cytoplasm)
   Genes: ldcA [b1192]

24. N Acetyl D glucosamine anhydrous N Acetylmuramyl tetrapeptide L D carboxypeptidase periplasmic
   N-Acetyl-D-glucosamine-anhydrous-N-Acetylmuramyl-tetrapeptide + H2O → D-Alanine + N-Acetyl-D-glucosamine-anhydrous-N-Acetylmuramyl-tripeptide  (periplasm)

25. GlcNAc anhMurNAc tetrapeptide transport in via proton symport periplasm
   N-Acetyl-D-glucosamine-anhydrous-N-Acetylmuramyl-tetrapeptide [periplasm] + H [periplasm] → N-Acetyl-D-glucosamine-anhydrous-N-Acetylmuramyl-tetrapeptide [cytoplasm] + H [cytoplasm]
   Genes: ampG [b0433]

26. N Acetyl D glucosamine anhydrous N Acetylmuramyl tetrapeptide amidase
   N-Acetyl-D-glucosamine-anhydrous-N-Acetylmuramyl-tetrapeptide + H2O → L-alanine-D-glutamate-meso-2-6-diaminoheptanedioate-D-alanine + N-Acetyl-D-glucosamine-anhydrous-N-Acetylmuramic-acid  (cytoplasm)
   Genes: ampD [b0110]

27. N Acetyl D glucosamine anhydrous N Acetylmuramyl tetrapeptide L D carboxypeptidase
   N-Acetyl-D-glucosamine-anhydrous-N-Acetylmuramyl-tetrapeptide + H2O → D-Alanine + N-Acetyl-D-glucosamine-anhydrous-N-Acetylmuramyl-tripeptide  (cytoplasm)
   Genes: ldcA [b1192]

28. N Acetyl D glucosamine anhydrous N Acetylmuramyl tetrapeptide beta 1 4 N acetylglucosaminidase
   N-Acetyl-D-glucosamine-anhydrous-N-Acetylmuramyl-tetrapeptide + H2O → N-Acetyl-D-glucosamine + 1-6-anhydrous-N-Acetylmuramyl-tetrapeptide  (cytoplasm)
   Genes: nagZ [b1107]

29. anhydrous N Acetylmuramyl tetrapeptide amidase
   1-6-anhydrous-N-Acetylmuramyl-tetrapeptide + H2O → L-alanine-D-glutamate-meso-2-6-diaminoheptanedioate-D-alanine + 1-6-anhydrous-N-Acetylmuramate  (cytoplasm)
   Genes: ampD [b0110]

30. anhydrous N Acetylmuramyl tetrapeptide L D carboxypeptidase
   1-6-anhydrous-N-Acetylmuramyl-tetrapeptide + H2O → D-Alanine + 1-6-anhydrous-N-Acetylmuramyl-tripeptide  (cytoplasm)
   Genes: ldcA [b1192]

31. murein D D endopeptidase murein5px4p  periplasm
   H2O + two-disacharide-linked-murein-units-pentapeptide-crosslinked-tetrapeptide-A2pm-D-ala--middle-of-chain → two-linked-disacharide-pentapeptide-and-tetrapeptide-murein-units-uncrosslinked-middle-of-chain  (periplasm)
   Genes: dacB [b3182] or mepA [b2328] or pbpG [b2134]

32. murein D D endopeptidase murein4px4px4p  periplasm
   H2O + three-disacharide-linked-murein-units-tetrapeptide-crosslinked-tetrapeptide-A2pm-D-ala--tetrapeptide-corsslinked-tetrapeptide-A2pm-D-ala--middle-of-chain → three-disacharide-linked-murein-units-tetrapeptide-crosslinked-tetrapeptide-A2pm-D-ala--one-uncrosslinked-tetrapaptide--middle-of-chain  (periplasm)
   Genes: dacB [b3182] or mepA [b2328] or pbpG [b2134]

33. murein lytic transglycosylase murein4px4p4p  periplasm
   three-disacharide-linked-murein-units-tetrapeptide-crosslinked-tetrapeptide-A2pm-D-ala--one-uncrosslinked-tetrapaptide--middle-of-chain → N-Acetyl-D-glucosamine-anhydrous-N-Acetylmuramyl-tetrapeptide + two-disacharide-linked-murein-units-tetrapeptide-corsslinked-tetrapeptide-A2pm-D-ala--middle-of-chain  (periplasm)
   Genes: slt [b4392] or mltA [b2813] or mltB [b2701] or emtA [b1193] or mltC [b2963]

34. murein D D endopeptidase murein4px4p  periplasm
   H2O + two-disacharide-linked-murein-units-tetrapeptide-corsslinked-tetrapeptide-A2pm-D-ala--middle-of-chain → two-linked-disacharide-tetrapeptide-murein-units-uncrosslinked-middle-of-chain  (periplasm)
   Genes: dacB [b3182] or mepA [b2328] or pbpG [b2134]

35. murein lytic transglycosylase murein4p4p  periplasm
   two-linked-disacharide-tetrapeptide-murein-units-uncrosslinked-middle-of-chain → 2 N-Acetyl-D-glucosamine-anhydrous-N-Acetylmuramyl-tetrapeptide  (periplasm)
   Genes: slt [b4392] or mltA [b2813] or mltB [b2701] or emtA [b1193] or mltC [b2963]

36. murein L D endopeptidase murein3px3p  periplasm
   H2O + two-disacharide-linked-murein-units-tripeptide-crosslinked-tripeptide-A2pm-A2pm--middle-of-chain → two-linked-disacharide-tripeptide-murein-units-uncrosslinked-middle-of-chain  (periplasm)

37. murein lytic transglycosylase murein3p3p  periplasm
   two-linked-disacharide-tripeptide-murein-units-uncrosslinked-middle-of-chain → 2 N-Acetyl-D-glucosamine-anhydrous-N-Acetylmuramyl-tripeptide  (periplasm)
   Genes: slt [b4392] or mltA [b2813] or mltB [b2701] or emtA [b1193] or mltC [b2963]

38. murein L D endopeptidase murein5px3p  periplasm
   H2O + two-disacharide-linked-murein-units-pentapeptide-corsslinked-tripeptide-A2pm-A2pm--middle-of-chain → two-linked-disacharide-pentapeptide-and-tripeptide-murein-units-uncrosslinked-middle-of-chain  (periplasm)

Genes: mppA, oppB, oppC, oppD, oppF, ldcA, oppA, nagK, ampD, amiB, amiA, amiC, nagZ, ampG, ddpX, ycjG, anmK, mpaA, pepD, dacB, mepA, pbpG, slt, mltA, mltB, emtA, mltC, mpl